4-Methylmuconolactone (cpd02777) in ModelSEED biochemistry

formula C7H7O4, charge -1, mass 155.0; SMILES CC1(CC(=O)[O-])C=CC(=O)O1; InChIKey FIKLRROSHXQNFN-UHFFFAOYSA-M

Synonyms: (2-methyl-5-oxo-2,5-dihydrofuran-2-yl)acetate; 2-(2-methyl-5-oxo-2,5-dihydrofuran-2-yl)acetate; 4-Carboxymethyl-4-methylbut-2-en-1,4-olide; 4-carboxylatomethyl-4-methylbut-2-en-1,4-olide; 4-carboxylatomethyl-4-methylbut-2-en-1,4-olide anion; 4-carboxymethyl-4-methylbut-2-en-1,4-olide; 4-carboxymethyl-4-methylbut-2-en-4-olide; 4-methyl-2-enelactone

KEGG C04559; MetaCyc CPD-10823; ChEBI 57888

Consumed in:
- 4-Methylmuconolactone => 3-Methylmuconolactone (rxn03109, EC 5.4.99.14)
- 4-Methylmuconolactone <=> H+ + 3-Methyl-cis,cis-muconate (rxn03612, EC 5.5.1.1, 5.5.1.7)